Candidate Homo sapiens genes, from OCR of the figure and alias matching: IGF1, IRS1, FOXO1

Caption: Schematic representation of PI3K/Akt/Foxo signaling pathway as it relates to activation via IGF-1, insulin, and/or EGCG. IGF-1 and insulin activate the pathway through interaction directly with their respective cellular membrane receptor in addition to possible cross-reactivity (dashed line) of the respective ligand with the other’s receptor. From data presented in this study ECGC appears to act partially via the PI3K/Akt/Foxo axis (*, # and ^ in Fig ) as well as partially via an additional possible parallel pathway (? in Fig).
Paper: Green Tea component EGCG, Insulin and IGF-1 promote nuclear efflux of atrophy associated transcription factor Foxo1 in skeletal muscle fibers. Robert J Wimmer, et al. J Nutr Biochem. ;26(12):1559-1567. PMC4679480, F8
Pathway figure: Green Tea component EGCG, Insulin and IGF-1 promote nuclear efflux of atrophy associated transcription factor Foxo1 in skeletal muscle fibers
